A KEGG module

## Reaction steps
Step 1: Long-chain acyl-[acyl-carrier protein] => Pimeloyl-[acyl-carrier protein]. Long-chain acyl-[acyl-carrier protein] + 2 Reduced flavodoxin + 3 Oxygen <=> Pimeloyl-[acyl-carrier protein] + n-Alkanal + 2 Oxidized flavodoxin + 3 H2O (R10123, EC 1.14.14.46); catalysed by pimeloyl-[acyl-carrier protein] synthase (bioI, CYP107H, K16593).
Step 2: Pimeloyl-[acyl-carrier protein] => 8-Amino-7-oxononanoate. Pimeloyl-[acyl-carrier protein] + L-Alanine <=> 8-Amino-7-oxononanoate + Acyl-carrier protein + CO2 (R10124, EC 2.3.1.47); catalysed by 8-amino-7-oxononanoate synthase (bioF, K00652). Genes: Arabidopsis BIOF; E. coli bioF.
Step 3: 8-Amino-7-oxononanoate => 7,8-Diaminononanoate. L-Lysine + 8-Amino-7-oxononanoate <=> L-2-Aminoadipate 6-semialdehyde + 7,8-Diaminononanoate (R10699, EC 2.6.1.105); catalysed by lysine---8-amino-7-oxononanoate aminotransferase (bioA, bioK, K19563).
Step 4: 7,8-Diaminononanoate => Dethiobiotin. ATP + 7,8-Diaminononanoate + CO2 <=> ADP + Orthophosphate + Dethiobiotin (R03182, EC 6.3.3.3); catalysed by dethiobiotin synthetase (bioD, K01935). Genes: budding yeast BIO4; E. coli bioD, bidA.
Step 5: Dethiobiotin => Biotin. Dethiobiotin + Sulfur donor + 2 S-Adenosyl-L-methionine + 2 e- + 2 H+ <=> Biotin + 2 L-Methionine + 2 5'-Deoxyadenosine (R01078, EC 2.8.1.6); catalysed by biotin synthase (bioB, K01012). Genes: budding yeast BIO2; Arabidopsis BIO2; E. coli bioB.

## Required orthologs, block by block
Step 1: pimeloyl-[acyl-carrier protein] synthase (bioI, CYP107H, K16593)
Step 2: 8-amino-7-oxononanoate synthase (bioF, K00652)
Step 3: lysine---8-amino-7-oxononanoate aminotransferase (bioA, bioK, K19563)
Step 4: dethiobiotin synthetase (bioD, K01935)
Step 5: biotin synthase (bioB, K01012)

## Logical definition
K16593 K00652 K19563 K01935 K01012

## Organisms with the complete set
  42 genomes: Bacteria 42
  Including Bacillus subtilis subsp. subtilis 168

Name of this module: Biotin biosynthesis, BioI pathway, long-chain-acyl-ACP => pimeloyl-ACP => biotin
KEGG module M00573
Class: Pathway modules > Metabolism of cofactors and vitamins > Cofactor and vitamin metabolism

## Pathways
  Biotin metabolism (map00780)
  Metabolic pathways (map01100)
  Biosynthesis of cofactors (map01240)

## References
  Lin S and Cronan JE. Closing in on complete pathways of biotin biosynthesis. Mol Biosyst 7:1811-21 (2011) doi:10.1039/c1mb05022b
